N-acetylneuraminate degradation in Latilactobacillus sakei subsp. sakei (strain 23K) (Lactobacillus sakei subsp. sakei)

Class: Amino-sugar metabolism

Sub-pathway: D-fructose 6-phosphate from N-acetylneuraminate
Step 3 of 5: N-acetylmannosamine-6-phosphate 2-epimerase, gene nanE (LCA_1641), UniProt Q38V36, EC 5.1.3.9
  an N-acyl-D-mannosamine 6-phosphate => an N-acyl-D-glucosamine 6-phosphate [RHEA:23932]
  aldehydo-N-acetyl-D-mannosamine 6-phosphate => N-acetyl-D-glucosamine 6-phosphate [RHEA:25257]
  Evidence for the pathway: by sequence model
Step 5 of 5: Glucosamine-6-phosphate deaminase, gene nagB (LCA_0417), UniProt Q38YK9, EC 3.5.99.6
  alpha-D-glucosamine 6-phosphate + H2O = beta-D-fructose 6-phosphate + NH4(+) [RHEA:12172]
  Evidence for the pathway: by sequence model
